Possible Homo sapiens genes, matched automatically to the figure's text: ASPA, COMT, HADHA, ENO1, EAPP

Caption: Gene product association networks extracted from the most significant (A) cellular and regulatory process pathways and (B) metabolic pathways involved in arteriotomy-induced carotid stenosis (listed in Table ). The core of the network in A is constituted by genes involved in MAPK signalling (green line), cell adhesion (red line) and focal adhesion (yellow line). The most significant pathway in B is arginine and proline metabolism. Faded nodes belong to pathways with a P>0.1. The thickness of the edge is proportional to the number of pathways to which are associated two genes.
Paper: Expression profiles in surgically-induced carotid stenosis: a combined transcriptomic and proteomic investigation. A Forte, et al. J Cell Mol Med. 2008 Oct;12(5b):1956-1973. PMC4506163, F4
Pathway figure: Gene product association networks extracted from the most significant (A) cellular and regulatory process pathways and (B) metabolic pathways involved in arteriotomy-induced carotid stenosis (listed in Table )
